RHEA:70807: 4-deoxy-4-sulfo-D-erythrose isomerase

Enzyme classification: EC 5.3.1.37, 4-deoxy-4-sulfo-D-erythrose isomerase
Equation: 4-deoxy-4-sulfo-D-erythrose = 4-deoxy-4-sulfo-D-erythrulose
Left side:
- 4-deoxy-4-sulfo-D-erythrose [4-deoxy-4-sulfo-D-erythrose(1−)]: CHEBI:189857; formula C4H7O6S, charge -1; SMILES O=C[C@H](O)[C@H](O)CS(=O)(=O)[O-]
Right side:
- 4-deoxy-4-sulfo-D-erythrulose [4-deoxy-4-sulfo-D-erythrulose(1−)]: CHEBI:190015; formula C4H7O6S, charge -1; SMILES O=C(CO)[C@H](O)CS(=O)(=O)[O-]
Reaction SMILES (left to right): O=C[C@H](O)[C@H](O)CS(=O)(=O)[O-]>>O=C(CO)[C@H](O)CS(=O)(=O)[O-]
Status: approved, chemically balanced.
Cross-references: MetaCyc RXN-22971
Comment: Published in: Liu, J., Wei, Y., Ma, K., An, J., Liu, X., Liu, Y., Ang, E.L., Zhao, H. and Zhang, Y. Mechanistically diverse pathways for sulfoquinovose degradation in bacteria. ACS Catal. 11 (2021) 14740–14750. DOI:10.1021/acscatal.1c04321

Enzymes curated in Swiss-Prot (1 proteins, 1 organisms):
- Clostridium sp. (strain MSTE9): sqwI, 4-deoxy-4-sulfo-D-erythrose isomerase (J0MXJ0; physiological direction left-to-right; experimental)
